Study of Triticum aestivum Resistome in Response to Wheat dwarf India Virus Infection
Study of Triticum aestivum Resistome in Response to Wheat dwarf India Virus Infection. Jitendra Kumar, et al. Life (Basel). 2021 Sep;11(9):955. PMC8469153, F8

Kyoto Encyclopedia of Genes and Genomes (KEGG) pathway map analysis of DEGs involved in MAPK signaling pathway. Significant DEGs (log2 fold change ≥2 or ≤−2) are shown in green boxes, while the genes with non-significant expression (≥−2 or ≤2) are shown in uncolored boxes.

Candidate Homo sapiens genes, from OCR of the figure and alias matching: CCR1, PARP2, CA1, MKS1
